Adapting to survive: How Candida overcomes host-imposed constraints during human colonization
Adapting to survive: How Candida overcomes host-imposed constraints during human colonization. Rosana Alves, et al. PLoS Pathog. 2020 May;16(5):e1008478. PMC7241708, F3

In Candida species, pH adaptation is mediated by the Rim pathway. Under acidic pH, the exposure of both chitin and β-glucan is enhanced and facilitates their recognition by the host innate immune system. Chitin exposure is promoted by the repression of both Rim101 and Bcr1, resulting in reduced expression of CHT2. β-glucan exposure is regulated by a noncanonical signaling pathway. Under alkaline pH, Rim8 is hyperphosphorylated, a signal that induces the endocytosis of the Rim complex and the recruitment of Rim13. The C-terminal proteolysis of Rim101 by Rim13 activates it and promotes the expression of target genes, including CHT2.
